Osteopontin in the progression of solid organ tumour
The role of osteopontin in the progression of solid organ tumour. Hailin Zhao, et al. Cell Death Dis. 2018 Mar;9(3):356. PMC5834520, F2

Osteopontin (OPN) can interact with several integrins in Arg-Gly-Asp (RGD) dependent and RGD independent manners. OPN can also interact with the CD44 family of receptors. Upon binding of receptors, OPN can induce cellular reactions include: survival, motility and tumour progression, MMP localisation and complement inhibition. By interacting with CD44 family of receptors, OPN can activate the cell anti-apoptotic signals in tumour cells through hospholipase C-γ(PLCγ–protein kinase C (PKC)–phosphatidylinositol 3-kinase (PI3K)–Akt pathway. Phosphatase and tensin homologue (PTEN) could inhibit Akt phosphorylation. Upon binding to αv β3, OPN activates AP1 through nuclear factor-inducing kinase (NIK)–ERK (extracellular signal-related kinase) and MEKK1 (mitogen-activated protein kinase kinase kinase1)–JNK1 (c-Jun N-terminal kinase 1) signalling pathways. AP1 promotes cancer cells motility and tumour progression. In addition, transactivation of epidermal growth factor receptor (EGFR) by OPN promotes phosphorylation of ERK which ultimately leads to activation of AP1. Activation of both MMP and HIF-1 pathways leads to enhanced tumour cell survival, proliferation, invasion and angiogenesis

Possible Homo sapiens genes, matched automatically to the figure's text: EGF, CD44, EGFR, PTEN, HIF1A
